An enzyme

Name of this enzyme: Transferred to 7.6.2.1
EC 3.6.3.1
Class: Hydrolases > Acting on acid anhydrides > Acting on acid anhydrides to catalyse transmembrane movement of substances

[Comment]
  Transferred entry: phospholipid-translocating ATPase. Now EC 7.6.2.1, P-type phospholipid transporter

[History]
  EC 3.6.3.1 created 2000 (EC 3.6.3.13 created 2000, incorporated 2001), deleted 2018
